MNXR160949: Phospholipase A2 (22:6(4Z,7Z,10Z,13Z,16Z,19Z)/16:1(9Z)) (phosphatidylethanolamine)

Reaction: 1-22:6(4Z,7Z,10Z,13Z,16Z,19Z)-2-lysophosphatidylethanolamine (MNXM1091658) + (9Z)-hexadecenoate (MNXM1107900) = Phosphatidylethanolamine(22:6(4Z,7Z,10Z,13Z,16Z,19Z)/16:1(9Z)) (MNXM1093913) + H2O (WATER)
Not balanced or not checked.
Compounds:
- 1-22:6(4Z,7Z,10Z,13Z,16Z,19Z)-2-lysophosphatidylethanolamine (MNXM1091658; biggM:1agpe226)
- (9Z)-hexadecenoate (MNXM1107900; chebi:32372), C16H29O2, charge -1, SMILES CCCCCC/C=C\CCCCCCCC(=O)[O-]
- Phosphatidylethanolamine(22:6(4Z,7Z,10Z,13Z,16Z,19Z)/16:1(9Z)) (MNXM1093913; biggM:pe226n31619Z)
- H2O (WATER; mnx:WATER), H2O, charge 0, SMILES [H]O[H]

The same reaction in each source database:
- BiGG PLA2PE_DHA_HDE_c (Phospholipase A2 (22:6(4Z,7Z,10Z,13Z,16Z,19Z)/16:1(9Z)) (phosphatidylethanolamine)): H+ + Hexadecenoate (n-C16:1) + 1-22:6(4Z,7Z,10Z,13Z,16Z,19Z)-2-lysophosphatidylethanolamine = H2O H2O + Phosphatidylethanolamine(22:6(4Z,7Z,10Z,13Z,16Z,19Z)/16:1(9Z))
